MNXR200720: reaction in the MetaNetX namespace

Reaction: 1,6-anhydro-N-acetyl-beta-muramate (MNXM2453) [side 1] = 1,6-anhydro-N-acetyl-beta-muramate (MNXM2453) [side 2]
Mass and charge balanced. Transport between compartments.
Compounds:
- 1,6-anhydro-N-acetyl-beta-muramate (MNXM2453; chebi:58690), C11H16NO7, charge -1, SMILES CC(=O)N[C@H]1[C@@H]2OC[C@@H](O2)[C@@H](O)[C@@H]1O[C@H](C)C(=O)[O-]

The same reaction in each source database:
- MetaCyc TRANS-RXN0-587: 1,6-anhydro-N-acetyl-beta-D-muramate [outside] => 1,6-anhydro-N-acetyl-beta-D-muramate [inside]
